Cd244
Organism: Mus musculus
Protein name: Natural killer cell receptor 2B4

Ligands in cell-cell communication lists:
- Cd48 (CD48 antigen): listed by Baccin 2020, LIANA mouse consensus, OmniPath ligrecextra; stimulation; membrane ligand; curators' verdict: correct; PMID 15870174, 26794910, 18296487, 15153464, 16002700, 26697006, 11163399, 9834056